EC 1.7.2.8: hydrazine dehydrogenase

Reaction catalysed:
- hydrazine + 4 Fe(III)-[cytochrome c] = N2 + 4 Fe(II)-[cytochrome c] + 4 H(+)
Comments:
- The enzyme, which is involved in the pathway of anaerobic ammonium oxidation in anammox bacteria, has been purified from the bacterium Candidatus Kuenenia stuttgartiensis.
- The electrons derived from hydrazine are eventually transferred to the quinone pool.
- Formerly EC 1.7.99.8.
Class: Oxidoreductases (EC 1.-.-.-) > Acting on other nitrogenous compounds as donors (EC 1.7.-.-) > With a cytochrome as acceptor (EC 1.7.2.-)
Rhea reactions: hydrazine + 4 Fe(III)-[cytochrome c] = N2 + 4 Fe(II)-[cytochrome c] + 4 H(+) (RHEA:23232)
Cofactors recorded on its proteins: heme c (1)
Pathways recorded on its proteins:
- Nitrogen metabolism (1)

Swiss-Prot proteins (1 in 1 organisms):
- Kuenenia stuttgartiensis: kustc0694 (Q1PW30)
